Regulon: citT regulon
Species: Bacillus subtilis 168
Database: CoryneRegNet 7
Regulator gene: BSU_07590, two-component response regulator

Targets (1):
Operon starting at BSU_07610
  - citM (BSU_07610), transporter of divalent metal ions/citrate complexes: site AACAGCAGGGAAACGAAACGGTTTTTAGAA and ATCAAAAAGAACAAAACGGTTTTAAAAAATTAAAAATACAAAAAAACCAAA, experimental (DBTBS), PMID 10972810
